D-alanine biosynthesis in Acidovorax sp. (strain JS42)

Class: Amino-acid biosynthesis

Sub-pathway: D-alanine from L-alanine
Step 1 of 1: Alanine racemase, gene alr (Ajs_0176), UniProt A1W2F6, EC 5.1.1.1
  L-alanine = D-alanine [RHEA:20249]
  Cofactors: pyridoxal 5'-phosphate
  Function: Catalyzes the interconversion of L-alanine and D-alanine. May also act on other amino acids.
  Evidence for the pathway: by sequence model
